MTCL1
Organism: Homo sapiens
Identifier: Q9Y4B5
Protein name: Microtubule cross-linking factor 1

Regulation collected from pathway and interaction resources:
1. AR (Androgen receptor) regulates transcription of MTCL1 [HTRIdb; PMID 20610535]
2. FOXP3 (Forkhead box protein P3) regulates transcription of MTCL1 [HTRIdb; PMID 20554955]

Intercellular roles and location: ecm, intracellular, plasma membrane